MNXR101367: L-Malate exchange

Reaction: (S)-malate (MNXM1107192) [side 1] = (S)-malate (MNXM1107192) [side 2]
Mass and charge balanced. Transport between compartments.
Compounds:
- (S)-malate (MNXM1107192; chebi:15589), C4H4O5, charge -2, SMILES O=C([O-])C[C@H](O)C(=O)[O-]

The same reaction in each source database:
- BiGG EX_mal__L_e (L-Malate exchange): L-Malate [model boundary] = L-Malate [extracellular]
- BiGG MAL_Ltx (Transport reaction for malate): L-Malate [cytosol] = L-Malate [peroxisome]
- BiGG MALt (Malate exchange, diffusion): L-Malate [cytosol] = L-Malate [extracellular]
- BiGG MALtex (Malate transport via diffusion (extracellular to periplasm)): L-Malate [periplasm] = L-Malate [extracellular]
- BiGG SK_mal__L_c (Sink mal): L-Malate [model boundary] = L-Malate [cytosol]
- MetaCyc TRANS-RXN-224: (S)-malate [inside] => (S)-malate [outside]
- MetaCyc TRANS-RXN-225: (S)-malate [inside] => (S)-malate [outside]
- MetaCyc TRANS-RXN-374: (S)-malate [inside] => (S)-malate [outside]
- Rhea 74555: (S)-malate(out) = (S)-malate(in)
- SABIO-RK 13793: L-Malate [inside] <=> L-Malate [outside]
- SABIO-RK 13886: Malate [inside] <=> Malate [outside]
- ModelSEED rxn08868 (Malate transport via diffusion (extracellular to periplasm); EX_mal_L_e; MALtex; Malate transport via diffusion; R_TCV2; R_TCX6; TRANS-RXN-224.cm; TRANS-RXN-225.cd; malate transporter): L-Malate [inside] = L-Malate [outside]
- ModelSEED rxn10967 (TRANS-RXNAVI-26408.ce.brachyexp.MAL_MAL; EX_mal_L_e; Malate transport via diffusion; R_TCV2; R_TCX6; TRANS-RXN-224.cm; TRANS-RXN-225.cd; malate transporter): L-Malate [outside] = L-Malate [inside]
- ModelSEED rxn27373 (TRANS-RXN-224.cm; EX_mal_L_e; Malate transport via diffusion; R_TCV2; R_TCX6; TRANS-RXN-225.cd; malate transporter): L-Malate [inside] = L-Malate [outside]
- ModelSEED rxn27374 (TRANS-RXN-225.cd; EX_mal_L_e; Malate transport via diffusion; R_TCV2; R_TCX6; TRANS-RXN-224.cm; malate transporter): L-Malate [inside] = L-Malate [outside]
- ModelSEED rxn31184 (R_TCV2; EX_mal_L_e; Malate transport via diffusion; R_TCX6; TRANS-RXN-224.cm; TRANS-RXN-225.cd; malate transporter): L-Malate [inside] = L-Malate [outside]
- ModelSEED rxn31192 (R_TCX6; EX_mal_L_e; Malate transport via diffusion; R_TCV2; TRANS-RXN-224.cm; TRANS-RXN-225.cd; malate transporter): L-Malate [inside] = L-Malate [outside]
- VMH MAL_Lte: L-malate [extracellular] => L-malate [cytosol]
- VMH MAL_Ltex: L-malate [extracellular] => L-malate [periplasm]
- VMH MAL_Ltx: L-malate [peroxisome] => L-malate [cytosol]
